Rc3h1: innate immunity interactions
Curated in InnateDB. Organism: Mus musculus.

- Ddx6 interacts with Rc3h1 (physical association). anti bait coimmunoprecipitation, T-helper 1 cell, embryonic stem cell, PMID 20639877
- Edc4 interacts with Rc3h1 (physical association). anti bait coimmunoprecipitation, T-helper 1 cell, embryonic stem cell, PMID 20639877; anti tag coimmunoprecipitation, fibroblast, embryonic fibroblast cell line, PMID 20639877
- FOXP3 physically interacts with Rc3h1 (physical interaction; FOXP3 dna). electrophoretic mobility shift assay, PMID 20639877
- ICOS interacts with Rc3h1 (physical association; ICOS rna). nuclease footprinting, PMID 20412057
- ICOS interacts with Rc3h1 (transcriptional regulation; ICOS rna). anti tag coimmunoprecipitation, epithelial cell, embryonic kidney cell line, PMID 20639877; electrophoretic mobility shift assay, epithelial cell, embryonic kidney cell line, PMID 20639877
- Icos interacts with Rc3h1 (physical association; Icos rna). anti bait coimmunoprecipitation, T-helper 1 cell, embryonic stem cell, PMID 20639877; electrophoretic mobility shift assay, PMID 20412057; surface plasmon resonance, PMID 20412057